A KEGG ortholog group

Name of this ortholog: papain-like cysteine peptidase
KEGG ortholog K29016
Symbol: XBCP3
EC: 3.4.22.-

[Genes in model organisms]
Arabidopsis thaliana (thale cress): XBCP3
Oryza sativa japonica (Japanese rice): 4339265
